EC 2.4.1.51: UDP-N-acetylglucosamine-glycoprotein N-acetylglucosaminyltransferase (BRENDA)
Class: Transferases > Glycosyltransferases > Hexosyltransferases
deleted, included in EC 2.4.1.101, EC 2.4.1.143, EC 2.4.1.144, EC 2.4.1.145